Category: Mucin type O-Glycan biosynthesis
Organism: Homo sapiens
Source: KEGG-PC, pathway

Members (9):
- B3GNT6, B4GALT5, C1GALT1, GALNT4, GCNT1, GCNT3, GCNT4, ST3GAL1, ST6GALNAC1